Reaction: acetyl-CoA + Acetyl-S-(D-pantetheine) 11-pivalate = Acetoacetyl-S-(D-pantetheine) 11-pivalate + CoA
Not balanced or not checked.

The same reaction in each source database:
- SABIO-RK: Coenzyme A + Acetoacetyl-S-(D-pantetheine) 11-pivalate = Acetyl-CoA + Acetyl-S-(D-pantetheine) 11-pivalate

Names: acetyl-CoA C-acetyltransferase
EC numbers: 2.3.1.9 (acetyl-CoA C-acetyltransferase)
Source identifiers: SABIO-RK 10843
MetaNetX MNXR130095
